Dasatinib Drug Metabolism Action Pathway (SMP0143671, PW145339)

Organism: Homo sapiens
Category: Metabolite Pathway / Drug Action

Compounds and other labels in the diagram:
Dasatinib